KRT79: pathway-derived functional interactions
Reactome functional interaction network. Organism: Homo sapiens.

KRT79 is functionally linked, without direction, to [same complex, shared input] KRT10, KRT12, KRT13, KRT14, KRT15, KRT16, KRT17, KRT18, KRT19, KRT20, KRT23, KRT24, KRT25, KRT26, KRT27, KRT28, KRT31, KRT32, KRT33A, KRT33B, KRT34, KRT35, KRT36, KRT37, KRT38, KRT39, KRT40, KRT9.